MNXR164084: reaction in the MetaNetX namespace

Reaction: an ambE non-ribosomal peptide synthase (MNXM1089662) + H(+) (MNXM1) + L-alanyl-L-glutamyl-L-alanyl--[AmbE non-ribosomal peptide synthase] (MNXM743908) = L-alanyl-[AmbE non-ribosomal peptide synthase] (MNXM1089770) + L-alanyl-L-glutamyl-[AmbE non-ribosomal peptide synthase] (MNXM743907)
Mass and charge balanced.
Compounds:
- an ambE non-ribosomal peptide synthase (MNXM1089662; metacycM:AmbE), C14H25N3O8PS*2, charge -1, SMILES [*]N[C@@H](COP(=O)([O-])OCC(C)(C)[C@@H](O)C(=O)NCCC(=O)NCCS)C([*])=O
- H(+) (MNXM1; mnx:PROTON), H, charge 1, SMILES [H+]
- L-alanyl-L-glutamyl-L-alanyl--[AmbE non-ribosomal peptide synthase] (MNXM743908; metacycM:L-alanyl-L-glutamyl-L-alanyl-AmbE), C25H42N6O13PS*2, charge -1, SMILES [*]N[C@@H](COP(=O)([O-])OCC(C)(C)[C@@H](O)C(=O)NCCC(=O)NCCSC(=O)[C@H](C)NC(=O)[C@H](CCC(=O)[O-])NC(=O)[C@H](C)[NH3+])C([*])=O
- L-alanyl-[AmbE non-ribosomal peptide synthase] (MNXM1089770; metacycM:L-alanyl-AmbE), C17H31N4O9PS*2, charge 0, SMILES [*]N[C@@H](COP(=O)([O-])OCC(C)(C)[C@@H](O)C(=O)NCCC(=O)NCCSC(=O)[C@H](C)[NH3+])C([*])=O
- L-alanyl-L-glutamyl-[AmbE non-ribosomal peptide synthase] (MNXM743907; metacycM:L-alanyl-L-glutamyl-AmbE), C22H37N5O12PS*2, charge -1, SMILES [*]N[C@@H](COP(=O)([O-])OCC(C)(C)[C@@H](O)C(=O)NCCC(=O)NCCSC(=O)[C@H](C)NC(=O)[C@@H]([NH3+])CCC(=O)[O-])C([*])=O
EC numbers: 2.3.1

The same reaction in each source database:
- MetaCyc RXN-18807: L-alanyl-[AmbE non-ribosomal peptide synthase] + L-alanyl-L-glutamyl-[AmbE non-ribosomal peptide synthase] => L-alanyl-L-glutamyl-L-alanyl--[AmbE non-ribosomal peptide synthase] + an ambE non-ribosomal peptide synthase + H+
